Layilin (gene LAYN, UniProt Q6UX15, HMDBP10903, locus 11q23.1)

Organism: Homo sapiens
Location: Membrane; Single-pass type I membrane protein (Potential)
General function: Involved in binding
Specific function: Receptor for hyaluronate
Domains: Lectin_C (PF00059)

Associated metabolites
Hyaluronic acid

Gene Ontology
Function: binding

References
PMID 14702039, PMID 15489334, PMID 16554811, PMID 12975309, PMID 11294894